Reaction: H2O + Phloretin <-> Phloroglucinol + Phloretate (SABIO-RK)

Mycobacterium abscessus: phloretin hydrolase (EC 3.7.1.4).
  - Phloretin + H2O => Phloretate + Phloroglucinol; rate law Michaelis-Menten; recombinant; 25 °C; Km(Phloretin) 8.12e-05 ± 1.31e-05 M, concentration(unknown compound) 1e-05 M, kcat 0.85 ± 0.18 s^-1, kcat/Km(Phloretin) 1.05e+04 M^-1 s^-1
Mycobacterium abscessus: phloretin hydrolase (EC 3.7.1.4), MAB_4487c (B1MK49). Source: Discovery and structural analysis of a phloretin hydrolase from the opportunistic human pathogen Mycobacterium abscessus (PMID 30784195).
  - H2O + Phloretin => Phloretate + Phloroglucinol
  - Phloretin + H2O => Phloretate + Phloroglucinol
  - Phloretin + H2O => Phloroglucinol + Phloretate; inhibited by 2,4-Diacetylphloroglucinol; rate law Competitive inhibition; recombinant; 25 °C; concentration(unknown compound) 1e-05 M, Ki(2,4-Diacetylphloroglucinol) 1.16e-05 M